Reaction: 1-naphthaldehyde + O2 = 1-naphthoate + H2O2
Not balanced or not checked.
Compounds:
- 1-naphthaldehyde (MNXM6043; chebi:52367), C11H8O, charge 0, SMILES O=CC1=CC=CC2=CC=CC=C12
- O2 (MNXM735438; chebi:15379), O2, charge 0, SMILES O=O
- 1-naphthoate (MNXM6044; chebi:36298), C11H7O2, charge -1, SMILES O=C([O-])C1=C2C=CC=CC2=CC=C1
- H2O2 (MNXM732620; chebi:16240), H2O2, charge 0, SMILES [H]OO[H]

The same reaction in each source database:
- ModelSEED: O2 + 1-Naphthaldehyde = H2O2 + 1-Naphthoic acid

Names: RXN-8090; reac_1011

Source identifiers: ModelSEED rxn30944
MetaNetX MNXR179521
